Reaction catalysed:
- 3-(cis-5,6-dihydroxycyclohexa-1,3-dien-1-yl)propanoate + NAD(+) = 3-(2,3-dihydroxyphenyl)propanoate + NADH + H(+)
- (2E)-3-(cis-5,6-dihydroxycyclohexa-1,3-dien-1-yl)prop-2-enoate + NAD(+) = (2E)-3-(2,3-dihydroxyphenyl)prop-2-enoate + NADH + H(+)
Rhea reactions: 3-(cis-5,6-dihydroxycyclohexa-1,3-dien-1-yl)propanoate + NAD(+) = 3-(2,3-dihydroxyphenyl)propanoate + NADH + H(+) (RHEA:25062); (2E)-3-(cis-5,6-dihydroxycyclohexa-1,3-dien-1-yl)prop-2-enoate + NAD(+) = (2E)-3-(2,3-dihydroxyphenyl)prop-2-enoate + NADH + H(+) (RHEA:25066)
Pathways recorded on its proteins:
- Aromatic compound metabolism; 3-phenylpropanoate degradation (20)

Swiss-Prot proteins (20 in 20 organisms):
- Escherichia coli: hcaB (P0CI32)
- Escherichia coli (strain 55989 / EAEC): hcaB (B7LDD3)
- Escherichia coli (strain ATCC 8739 / DSM 1576 / NBRC 3972 / NCIMB 8545 / WDCM 00012 / Crooks): hcaB (B1IVT6)
- Escherichia coli (strain K12 / DH10B): hcaB (B1XB16)
- Escherichia coli (strain K12 / MC4100 / BW2952): hcaB (C4ZXB6)
- Escherichia coli (strain K12): hcaB (P0CI31)
- Escherichia coli (strain SE11): hcaB (B6I5B4)
- Escherichia coli (strain SMS-3-5 / SECEC): hcaB (B1LNJ7)
- Escherichia coli O139:H28 (strain E24377A / ETEC): hcaB (A7ZPY4)
- Escherichia coli O157:H7: hcaB (Q8XA72)
- Escherichia coli O157:H7 (strain EC4115 / EHEC): hcaB (B5Z114)
- Escherichia coli O17:K52:H18 (strain UMN026 / ExPEC): hcaB (B7N6C8)
- Escherichia coli O7:K1 (strain IAI39 / ExPEC): hcaB (B7NRJ0)
- Escherichia coli O8 (strain IAI1): hcaB (B7M7P4)
- Escherichia coli O9:H4 (strain HS): hcaB (A8A347)
- Photorhabdus laumondii subsp. laumondii (strain DSM 15139 / CIP 105565 / TT01) (Photorhabdus luminescens subsp. laumondii): hcaB (Q7N4V7)
- Shigella boydii serotype 4 (strain Sb227): hcaB (Q31XU9)
- Shigella flexneri: hcaB (Q83QJ8)
- Shigella flexneri serotype 5b (strain 8401): hcaB (Q0T1X8)
- Shigella sonnei (strain Ss046): hcaB (Q3YZ12)

This is EC 1.3.1.87, 3-(cis-5,6-dihydroxycyclohexa-1,3-dien-1-yl)propanoate dehydrogenase.
Other names: 2,3-dihydroxy-2,3-dihydro-phenylpropionate dehydrogenase; cis-dihydrodiol dehydrogenase
Class: Oxidoreductases (EC 1.-.-.-) > Acting on the CH-CH group of donors (EC 1.3.-.-) > With NAD(+) or NADP(+) as acceptor (EC 1.3.1.-)
Comments:
- This enzyme catalyzes a step in the pathway of phenylpropanoid compounds degradation.
- Formerly EC 1.3.1.n1.
